Mttp, microsomal triglyceride transfer protein (Mus musculus)
============================================================

Lipid-related gene in the LIPID MAPS Proteome Database (LMP000607). Gene ID 17777. UniProt O08601.

Synonyms: 1810043K16Rik; MTP
Alternate names: microsomal triglyceride transfer protein large subunit; microsomal triglyceride transfer protein B; microsomal triglyceride transfer protein, large subunit
Map Location: 3 G3 3 64.06 cM
Disruption Phenotype: Lowers plasma and tissue triglyceride levels, and increases cellular free cholesterol. {ECO:0000269 PubMed:10713055, ECO:0000269 PubMed:18502767}.
Function: Catalyzes the transport of triglyceride, cholesteryl ester, and phospholipid between phospholipid surfaces. Required for the secretion of plasma lipoproteins that contain apolipoprotein B. May be involved in regulating cholesteryl ester biosynthesis in cells that produce lipoproteins. Loads phospholipid into the C1D1 antigen-binding groove. Isoform 2 is critical for the development of natural killer T (NKT) cells. May have a role in the biogenesis of lipid droplets. {ECO:0000269 PubMed:17312007, ECO:0000269 PubMed:17635917, ECO:0000269 PubMed:18502767}.
Induction: Up-regulated by FOXO1. {ECO:0000269 PubMed:18497885}.
Similarity: Contains 1 vitellogenin domain. {ECO:0000255 PROSITE- ProRule:PRU00557}.
Subcellular Location: Isoform 1: Endoplasmic reticulum. Note=Localized to the endoplasmic reticulum according to PubMed:17312007.
Subcellular Location: Isoform 2: Endoplasmic reticulum. Golgi apparatus. Note=Localized to the endoplasmic reticulum according to PubMed:17312007. Localized to the Golgi apparatus according to PubMed:17635917.
Subunit: Heterodimer composed of MTTP and of protein disulfide isomerase (P4HB/PDI).
Tissue Specificity: Expressed in heart. Isoform 1 is mainly expressed in the intestine and the liver, and at lower levels in white and brown fat cells. Isoform 2 is ubiquitous, and is the major isoform in hematopoietic cells and adipocytes. {ECO:0000269 PubMed:17312007, ECO:0000269 PubMed:17635917, ECO:0000269 PubMed:9502759}.
KEGG pathways: Fat digestion and absorption
Reactome pathways: Chylomicron-mediated lipid transport
GO function: lipid binding (IEA); lipid transporter activity (IDA)
GO process: cholesterol homeostasis (IMP); cholesterol metabolic process (IEA); lipid metabolic process (IDA); lipoprotein metabolic process (IMP); lipoprotein transport (IDA); protein lipidation (IDA); response to calcium ion (IEA); triglyceride metabolic process (IDA)
GO component: basolateral plasma membrane (IEA); brush border membrane (IEA); endoplasmic reticulum (IDA); Golgi apparatus (IDA); membrane-bounded vesicle (IEA); microvillus membrane (IEA); receptor complex (ISO); rough endoplasmic reticulum (IEA)
Domains: Lipid transport protein, N-terminal; Lipid transport protein, beta-sheet shell; Vitellinogen, beta-sheet N-terminal; Vitellinogen, superhelical